Distinct Signaling Roles of Ceramide Species in Yeast Revealed Through Systematic Perturbation and Systems Biology Analyses
Distinct Signaling Roles of Ceramide Species in Yeast Revealed Through Systematic Perturbation and Systems Biology Analyses. David J. Montefusco, et al. Sci Signal. ;6(299):rs14-rs14. PMC3974757, F1

(A) Complete sphingolipid metabolic pathway with explicit examples of ceramide structures of each ceramide subspecies investigated. Enzymes manipulated or mentioned in the text are highlighted with red color. (B) Generic ceramide structure with a C18 sphingoid base indicating placement of hydroxyl groups of alpha-hydroxy and phytoceramide species. A double bond is indicated at the third carbon of the fatty acid, but ceramide species with monounsaturated fatty acids may vary in placement of the double bond.

Candidate Homo sapiens genes, from OCR of the figure and alias matching: SPTLC1, SPTLC2, AGXT, PTGS1, SPTLC3, BBS9, DHPS, PIEZO1, TFPI, GDF1, CCL4, CERS1, CCL4L1, GLI3, PCBD1, MED23, ABCC9, SCGB1A1, FA2H, DPP6
